3-O-Methylquercetin (cpd02712) in ModelSEED biochemistry

formula C16H12O7, charge 0, mass 316.0; SMILES COc1c(-c2ccc(O)c(O)c2)oc2cc(O)cc(O)c2c1=O; InChIKey WEPBGSIAWZTEJR-UHFFFAOYSA-N

Synonyms: 2-(3,4-dihydroxyphenyl)-5-hydroxy-3-methoxy-4-oxo-4H-chromen-7-olate; 3',4',5,7-Tetrahydroxy-3-methoxyflavone; 3',4',5,7-tetrahydroxy-3-methoxyflavone; 3',4',5-trihydroxy-3-methoxyflavon-7-olate anion; 3',4',5-trihydroxy-3-methoxyflavon-7-olate(1-); 3-Methoxy-5,7,3',4'-tetrahydroxyflavone; 3-methoxy-5,7,3',4'-tetrahydroxyflavone; 3-methoxyluteolin

KEGG C04443; MetaCyc 3457-TETRAHYDROXY-3-METHOXYFLAVONE; ChEBI 57928

Formed in:
- S-Adenosyl-L-methionine + Quercetin <=> S-Adenosyl-homocysteine + H+ + 3-O-Methylquercetin (rxn01556, EC 2.1.1.76)
Consumed in:
- S-Adenosyl-L-methionine + 3-O-Methylquercetin <=> S-Adenosyl-homocysteine + H+ + 3,7-Di-O-methylquercetin (rxn03633, EC 2.1.1.82)
- S-Adenosyl-L-methionine + 3-O-Methylquercetin <=> S-Adenosyl-homocysteine + 2 H+ + 3,3'-dimethylquercetin (rxn42624)